Compound: Mequitazine
KEGG compound C12755

Properties
  Formula: C20H22N2S
  Exact mass: 322.1504
  Mol weight: 322.47

Comment
  Same as: D01324

Cross-references
  CAS: 29216-28-2
  PubChem: 583144
  ChEBI: 31821
  J-GLOBAL: J342.305K
